Obese and postmenopausal breast cancer women exhibit the involvement of pro-inflammatory cytokines (interleukins/ILs), as shown in the illustration
Age-related and postmenopausal breast cancer progression and treatment management: The significance of pro-inflammatory cytokines and CXC chemokines. Amin Ullah, et al. Genes Dis. 2025 Sep;12(5). PMC12205809, F8

Obese and postmenopausal breast cancer women exhibit the involvement of pro-inflammatory cytokines (interleukins/ILs), as shown in the illustration. (A) Obese and postmenopausal women secrete a large amount of IL-1/IL-RA, which is correlated with body mass index (BMI). This secretion occurs via the Wnt signaling pathway in mammary tissue, promoting breast cancer. IL-1 also plays a role in decreasing insulin concentration, leading to chemotherapy resistance, fatigue, and increased risk of breast cancer. IL-6 is found to be correlated with BMI and can induce inflammation through the Janus kinase (JAK)/signal transducer and activator of transcription 3 (STAT3)/Wnt pathways. It is also correlated with aromatase and resistin, which are known to increase the malignancy of ER+ breast cancer and metastasis. Furthermore, IL-6 can impair the receptors of natural killer (NK) cells. The secretion of IL-8/C-X-C motif chemokine ligand 8 (CXCL8) induces insulin degradation and chemotherapy resistance. IL-10 secretion inhibits the secretion of aromatase via suppressing tumor necrosis factor (TNF)-stimulated extracellular signal-regulated kinase (ERK) 1/2 activation. In addition, the excessive secretion of IL-12 can cause fatigue. The secretion of interferon-gamma (IFN-γ) can induce inflammation via nuclear factor-kappa B (NF-kB). TNF-α, on the other hand, promotes breast cancer progression through the Wnt pathway. Additionally, TNF-α plays a role in increasing fat diameter and induces insulin resistance through aromatase while also being involved in the synthesis of IL-6. The secretion of transforming growth factor-beta (TGF-β) also contributes to an increase in fat diameter, induces inflammation, and promotes tumor progression. (B) The mechanism of how breast cancer susceptibility gene 1 (BRCA1)-deficient adipose-derived stem cells promote breast cancer progression. BRCA1-deficient adipose-derived stem cells are unable to repair both spontaneous and stress-induced DNA damage. This accumulation of DNA damage leads to a more persistently active ataxia-telangiectasia mutated (ATM) complex, which activates p21 and induces cellular senescence. In the senescent state, BRCA1-deficient adipose-derived stem cells secrete an increased number of inflammatory cytokines, which promotes breast tumor proliferation and invasion. (C) Ovariectomized (OVX) mouse models, commonly used in menopausal and breast cancer research, exhibit altered immunological parameters. In particular, the cytokine IL-6 up-regulates sensitized breast cancer cells to low levels of testosterone; on the other hand, the OVX model reduces the anti-inflammatory cytokines IL-2 and IL-4. The red color up arrow symbol (↑) represents up-regulation, while the down arrow symbol (↓) represents down-regulation
